Left side:
- 1-(9Z-octadecenoyl)-sn-glycerol [1-oleoyl-sn-glycerol]: CHEBI:75757; formula C21H40O4, charge 0; SMILES CCCCCCCC/C=C\CCCCCCCC(=O)OC[C@@H](O)CO
- 1,2-di-(9Z-octadecenoyl)-sn-glycero-3-phosphocholine [1,2-dioleoyl-sn-glycero-3-phosphocholine]: CHEBI:74669; formula C44H84NO8P, charge 0; SMILES CCCCCCCC/C=C\CCCCCCCC(=O)OC[C@H](COP(=O)([O-])OCC[N+](C)(C)C)OC(=O)CCCCCCC/C=C\CCCCCCCC
Right side:
- di-(9Z)-octadecenoylglycerol [dioleoylglycerol]: CHEBI:75945; formula C39H72O5, charge 0; SMILES [1*]OCC(COC(=O)CCCCCCC/C=C\CCCCCCCC)O[2*]
- 1-(9Z-octadecenoyl)-sn-glycero-3-phosphocholine [1-O-oleoyl-sn-glycero-3-phosphocholine]: CHEBI:28610; formula C26H52NO7P, charge 0; SMILES CCCCCCCC/C=C\CCCCCCCC(=O)OC[C@@H](O)COP(=O)([O-])OCC[N+](C)(C)C
Reaction SMILES (left to right): CCCCCCCC/C=C\CCCCCCCC(=O)OC[C@@H](O)CO.CCCCCCCC/C=C\CCCCCCCC(=O)OC[C@H](COP(=O)([O-])OCC[N+](C)(C)C)OC(=O)CCCCCCC/C=C\CCCCCCCC>>[1*]OCC(COC(=O)CCCCCCC/C=C\CCCCCCCC)O[2*].CCCCCCCC/C=C\CCCCCCCC(=O)OC[C@@H](O)COP(=O)([O-])OCC[N+](C)(C)C
Status: approved, chemically balanced.

Enzymes curated in Swiss-Prot (1 proteins, 1 organisms):
- Saccharomyces cerevisiae (strain ATCC 204508 / S288c) (Baker's yeast): LRO1, Phospholipid:diacylglycerol acyltransferase (P40345; physiological direction left-to-right; experimental; PMID:18037386)

Literature: PMID:18037386

These participants make up RHEA:44240: 1-(9Z-octadecenoyl)-sn-glycerol + 1,2-di-(9Z-octadecenoyl)-sn-glycero-3-phosphocholine = di-(9Z)-octadecenoylglycerol + 1-(9Z-octadecenoyl)-sn-glycero-3-phosphocholine
